3-hydroxyanisole
organism not stated, Comparative Toxicogenomics Database, MeSH C094702

Interactions in context:
- TYR protein results in increased oxidation of 3-hydroxyanisole (PMID 19944085)
